Opigolix (USAN/INN)
KEGG drug D11351

Properties
- Formula: C25H19F3N4O5S
- Exact mass: 544.1028
- Mol weight: 544.50

Efficacy
- Anti-endometriosis, Gonadotropin-releasing hormone receptor antagonist

Targets
- GNRHR

Pathways of the targets
- Neuroactive ligand-receptor interaction (hsa04080)
- GnRH signaling pathway (hsa04912)

Classification
- Target-based classification of drugs > G Protein-coupled receptors > Rhodopsin family > Gonadotropin-releasing hormone > GNRHR

Comment
- Treatment of endometriosis

Cross-references
- CAS: 912587-25-8
- PubChem: 384585329
